Ortholog: neurocalcin delta
KEGG ortholog K19695
Symbol: NCALD

Pathways
  Olfactory transduction (map04740)

Functional classification
  KEGG Orthology (KO) > Brite Hierarchies > Protein families: signaling and cellular processes > Domain-containing proteins not elsewhere classified
  Domain-containing proteins not elsewhere classified > EF-hand domain-containing proteins > Other EF-hand domain-containing proteins

Genes in model organisms
  Homo sapiens (human): NCALD
  Mus musculus (house mouse): Ncald
  Rattus norvegicus (rat): Ncald
  Danio rerio (zebrafish): ncaldb, ncalda

References
  Venkataraman V et al. Neurocalcin delta modulation of ROS-GC1, a new model of Ca(2+) signaling. Biochemistry 47:6590-601 (2008) doi:10.1021/bi800394s
  Duda T and Sharma RK. Ca2+-modulated ONE-GC odorant signal transduction. FEBS Lett 583:1327-30 (2009) doi:10.1016/j.febslet.2009.03.036
